Reaction: H2O + N2-Acetyl-L-lysine <-> L-Lysine + Acetate (SABIO-RK)
Pathways: Lysine degradation
KEGG Reaction: R06845
MetaNetX Reaction: MNXR126341
Rhea Reaction: 28601

Thermus thermophilus: In linear amides (EC 3.5.1), lysK (Q8VUS5). Source: Characterization of a lysK gene as an argE homolog in Thermus thermophilus HB27 (PMID 11852094).
  - N2-Acetyl-L-lysine + H2O => L-Lysine + Acetate; recombinant; pH 7, 60 °C; kcat 51.8 ± 13.7 s^-1, kcat/Km(N2-Acetyl-L-lysine) 4.1e+04 M^-1 s^-1, concentration(N2-Acetyl-L-lysine) 0.0002 to 0.0006 M, concentration(unknown compound) 0.002 mg/ml, Km(N2-Acetyl-L-lysine) 0.0013 ± 0.0005 M